# UDP-alpha-D-glucose:2-deoxystreptamine 4-O-alpha-D-glucosyltransferase
KEGG reaction R10096

Equation:
UDP-glucose + 2-Deoxystreptamine <=> UDP + 2'-Deamino-2'-hydroxyparomamine

Compounds:
- UDP (C00015, C9H14N2O12P2)
- UDP-glucose (C00029, C15H24N2O17P2)
- 2-Deoxystreptamine (C02627, C6H14N2O3)
- 2'-Deamino-2'-hydroxyparomamine (C20353, C12H24N2O8)

Substrate-product pairs:
- UDP / UDP-glucose (RC00005)
- 2-Deoxystreptamine / 2'-Deamino-2'-hydroxyparomamine (RC00049)

Pathways:
- Neomycin, kanamycin and gentamicin biosynthesis (map00524)
- Biosynthesis of secondary metabolites (map01110)

Enzymes:
- 2-deoxystreptamine glucosyltransferase (EC 2.4.1.284)

Orthologs:
- 2-deoxystreptamine N-acetyl-D-glucosaminyltransferase / 2-deoxystreptamine glucosyltransferase (btrM, neoD, K13550)

Cross-references:
- RHEA: 34066
